Role of HBXIP in regulating non-small cell lung cancer (NSCLC)
Oncoprotein HBXIP promotes tumorigenesis through MAPK/ERK pathway activation in non-small cell lung cancer. Jun Zhang, et al. Cancer Biol Med. 2021 Feb 15;18(1):105-119. PMC7877173, F6

Schematic model of the role of HBXIP in regulating non-small cell lung cancer (NSCLC). HBXIP promotes NSCLC cell proliferation and tumorigenesis, possibly by activating the MAPK/ERK pathway, and HBXIP stabilizes MEK1 and prevents its degradation by the proteasome pathway.

Text mining of the figure suggests these Homo sapiens genes: LAMTOR5, MPL, MAPK3, MAPK1, MAP2K1, EEF1E1
